MNXR206706: reaction in the MetaNetX namespace

Reaction: 6(S)-hydroxy-tetradeca-2E,4E,8Z-trienoate (MNXM1560383) + H(+) (MNXM1) + NADPH (MNXM738702) = 6(S)-hydroxy-tetradeca-2E,8Z-dienoate (MNXM1560384) + NADP(+) (MNXM5)
Mass and charge balanced.
Compounds:
- 6(S)-hydroxy-tetradeca-2E,4E,8Z-trienoate (MNXM1560383; vmhM:CE5323), C14H21O3, charge -1, SMILES CCCCC/C=C\C[C@H](O)/C=C/C=C/C(=O)[O-]
- H(+) (MNXM1; mnx:PROTON), H, charge 1, SMILES [H+]
- NADPH (MNXM738702; chebi:57783), C21H26N7O17P3, charge -4, SMILES NC(=O)C1=CN([C@@H]2O[C@H](COP(=O)([O-])OP(=O)([O-])OC[C@H]3O[C@@H](N4C=NC5=C4N=CN=C5N)[C@H](OP(=O)([O-])[O-])[C@@H]3O)[C@@H](O)[C@H]2O)C=CC1
- 6(S)-hydroxy-tetradeca-2E,8Z-dienoate (MNXM1560384; vmhM:CE5324), C14H23O3, charge -1, SMILES CCCCC/C=C\CC(O)CC/C=C/C(=O)[O-]
- NADP(+) (MNXM5; chebi:58349), C21H25N7O17P3, charge -3, SMILES NC(=O)C1=CC=C[N+]([C@@H]2O[C@H](COP(=O)([O-])OP(=O)([O-])OC[C@H]3O[C@@H](N4C=NC5=C4N=CN=C5N)[C@H](OP(=O)([O-])[O-])[C@@H]3O)[C@@H](O)[C@H]2O)=C1

The same reaction in each source database:
- VMH RE3404M: h + Nicotinamide adenine dinucleotide phosphate - reduced + 6(S)-hydroxy-tetradeca-2E,4E,8Z-trienoate => Nicotinamide adenine dinucleotide phosphate + 6(S)-hydroxy-tetradeca-2E,8Z-dienoate
